EC 1.1.1.186: dTDP-galactose 6-dehydrogenase (BRENDA)
Reaction: dTDP-D-galactose + 2 NADP+ + H2O = dTDP-D-galacturonate + 2 NADPH + 2 H+
Class: Oxidoreductases > Acting on the CH-OH group of donors > With NAD+ or NADP+ as acceptor
Synonyms: thymidine-diphosphate-galactose dehydrogenase

Protein in Beta vulgaris: studied in [Katan 1966]
Natural substrates and products in Beta vulgaris: TDP-D-glucose + 2 NADP+ + H2O -> TDP-D-galacturonate + 2 NADPH + 2 H+ (epimerization of TDP-D-glucose to TDP-D-galactose) [Katan 1966]
Cofactors in Beta vulgaris: NADP+ (cannot be replaced by NAD+) [Katan 1966]
Source tissue in Beta vulgaris: root [Katan 1966]
Thermal stability in Beta vulgaris: 4 °C (half-life: 10 h) [Katan 1966]
Stability in Beta vulgaris: freezing and thawing inactivate, incubation with 1 mM TDP-D-glucose stabilizes 2-3fold [Katan 1966]
Purification in Beta vulgaris: partial, contains TDP-D-glucose 4-epimerase [Katan 1966]

References:
[Katan 1966] Katan, R.; Avigad, G. NADP dependent oxidation of TDP-glucose by an enzyme system from sugar beets (1966), Biochem. Biophys. Res. Commun., 24, 18-24.